SDHD (Homo sapiens): relations recorded in INOH
These relations were computed from reaction records, so a cited paper may support only one of the underlying steps. Where INOH names a whole class, such as kinases, every member is listed, tested or not.

SDHD is in a complex with SDHA [PMID 11803021, 14681455, 30030361]; SDHB [PMID 11803021, 14681455, 30030361]; SDHC [PMID 11803021, 14681455, 30030361].